L-threonine degradation via oxydo-reductase pathway in Bacillus licheniformis (strain ATCC 14580 / DSM 13 / JCM 2505 / CCUG 7422 / NBRC 12200 / NCIMB 9375 / NCTC 10341 / NRRL NRS-1264 / Gibson 46)

Class: Amino-acid degradation

Sub-pathway: glycine from L-threonine
Step 1 of 2: L-threonine 3-dehydrogenase, gene tdh (BLi01923), UniProt Q65JE7, EC 1.1.1.103
  L-threonine + NAD(+) = (2S)-2-amino-3-oxobutanoate + NADH + H(+) [RHEA:13161]
  Cofactors: Zn(2+)
  Location: Cytoplasm
  Evidence for the pathway: by sequence model
